Iron-responsive element-binding protein 2 (ireb2, UniProt Q6NTP2); also called IRE-BP 2

Organism: Saccharomyces cerevisiae S288C
General function: metabolic process
Specific function: RNA-binding protein that binds to iron-responsive elements (IRES), which are stem-loop structures found in the 5'-UTR of ferritin, and delta aminolevulinic acid synthase mRNAs, and in the 3'-UTR of transferrin receptor mRNA. Binding to the IRE element in ferritin results in the repression of its mRNA translation. Binding of the protein to the transferrin receptor mRNA inhibits the degradation of this otherwise rapidly degraded mRNA.

Pathways
Citric Acid Cycle (PW000952)

Gene Ontology
Function: 4 iron, 4 sulfur cluster binding; iron-responsive element binding; translation repressor activity; cellular iron ion homeostasis; iron ion transport; metabolic process; metal ion binding; cytoplasm